L-arabinitol 4-dehydrogenase (HPODL_00863, UniProt W1QIL1)

Organism: not recorded
EC: 1.1.1.12

Reactions catalysed:
L-Arabitol + NAD <=> L-Xylulose  + NADH + Hydrogen Ion